A biochemical reaction

Equation:
Tetrahydrofolate + NADP+ <=> Dihydrofolate + NADPH + H+

Compounds:
  NADPH (C00005, C21H30N7O17P3)
  NADP+ (C00006, C21H29N7O17P3)
  H+ (C00080, H)
  Tetrahydrofolate (C00101, C19H23N7O6)
  Dihydrofolate (C00415, C19H21N7O6)

Substrate-product pairs:
  NADPH / NADP+ (RC00001)
  Tetrahydrofolate / Dihydrofolate (RC00109)

Pathways:
  One carbon pool by folate (map00670)
  Folate biosynthesis (map00790)
  Metabolic pathways (map01100)
  Biosynthesis of cofactors (map01240)

Modules:
  Tetrahydrofolate biosynthesis, GTP => THF (M00126)
  Tetrahydrofolate biosynthesis, mediated by ribA and trpF, GTP => THF (M00840)
  Tetrahydrofolate biosynthesis, mediated by PTPS, GTP => THF (M00841)

This reaction is 5,6,7,8-tetrahydrofolate:NADP+ oxidoreductase.
KEGG reaction R00939

Enzymes:
  dihydrofolate reductase (EC 1.5.1.3)

Orthologs:
  dihydrofolate reductase (DHFR, folA, K00287): human DHFR, DHFR2; budding yeast DFR1; E. coli folA
  dihydromonapterin reductase / dihydrofolate reductase (folM, K13938): E. coli folM
  dihydrofolate reductase / thymidylate synthase (DHFR-TS, K13998): Arabidopsis THY-1, AT2G21550, THY-2
  dihydrofolate reductase (trimethoprim resistance protein) (dfrA1, dhfr, K18589)
  dihydrofolate reductase (trimethoprim resistance protein) (dfrA12, dhfr, K18590)
  dihydrofolate reductase (trimethoprim resistance protein) (dfrD, dhfr, K18591)
  dihydrofolate reductase (trimethoprim resistance protein) (dfrA10, dfr10, K19643)
  dihydrofolate reductase (trimethoprim resistance protein) (dfrA19, dfrA18, K19644)
  dihydrofolate reductase (trimethoprim resistance protein) (dfrB, dfr2, K19645)

Comment:
  NADH (see R00936)

Cross-references:
  RHEA: 15012
